1-methylpyrrolinium biosynthesis

Organisms with evidence: Hyoscyamus albus, Nicotiana tabacum, Solanum tuberosum
Source: MetaCyc

Steps:
1. S-adenosyl-L-methionine + putrescine => H+ + S-adenosyl-L-homocysteine + N-methylputrescine (EC 2.1.1.53; PUTRESCINE-N-METHYLTRANSFERASE-RXN)
   enzyme: putrescine N-methyltransferase, gene not recorded
   enzyme: putrescine N-methyltransferase, gene not recorded; inhibited by n-butylamine, cadaverine
   enzyme: putrescine N-methyltransferase, gene not recorded; inhibited by Mn2+, cyclohexylamine (competitive), Zn2+, S-adenosyl-L-homocysteine (competitive), 2-norbornanamine (competitive), Cu2+, S-adenosyl-L-homocysteine (noncompetitive), n-butylamine (competitive)
   enzyme: putrescine N-methyltransferase, gene not recorded; inhibited by Ag+, p-chloromercuribenzoate
   enzyme: putrescine N-methyltransferase [Hyoscyamus albus], encoded by PMT
   enzyme: putrescine N-methyltransferase [Nicotiana tabacum], encoded by PMT
   enzyme: putrescine N-methyltransferase [Solanum tuberosum], encoded by PMT1
2. N-methylputrescine + H2O + oxygen => N-methylaminobutanal + ammonium + hydrogen peroxide (EC 1.4.3.22; RXN-8244)
   enzyme: N-methylputrescine oxidase, gene not recorded
   enzyme: N-methylputrescine oxidase, gene not recorded (protein diamine oxidase); cofactors: pyrroloquinoline quinone, Cu2+; inhibited by Cu2+, Hg2+, N-methylpropylamine, Cd2+, N-methylbutylamine, potassium cyanide, p-chloromercuriphenylsulfonate
3. N-methylaminobutanal => N-methyl-Δ1-pyrrolinium cation + H2O (RXN-8246; spontaneous)

Genes (2): PMT, PMT1

Identifier: PWY-5315
Synonyms: nicotine and tropane alkaloids precursor biosynthesis; N-methyl-Δ1-pyrrolinium cation biosynthesis
Pathway class: Alkaloid Biosynthesis
Part of: superpathway of hyoscyamine (atropine) and scopolamine biosynthesis; superpathway of nicotine biosynthesis
Expected taxonomic range: Solanaceae
Expected taxonomic range: Solanaceae
